Automatic matches of the figure's words to Homo sapiens gene names (unchecked): PSS, PGP, CHPT1, PEMT, PISD, PDSS2, PRELP, CD36, APOA1

Caption: Comparison of phospholipid (PL) synthesis and lipoprotein (LP) formation pathways between 0.16, 2.5 and 10 g salmon. Colored triangles indicate the significantly (q < 0.05) up (red) or down (green) regulation of the highest expressed genes found in each enzymatic step of the pathways. Asterix indicates genes only significantly (q < 0.05) changed between 0.16 g and 10 g. a PL de-novo synthesis, lyso-PL synthesis and PL turnover pathways in fish. Glycerol-3-phosphate (G-3-P) is first acylated by acyltransferases to phosphatidic acid (PtdOH), which can be transferred into diacylglycerol (DAG) or CDP-diacylglycerol (CDP-DAG) by phosphatidate phosphatase (plpp and lpin) or CDP-DAG synthetase (cds). DAG is utilized with CDP-choline (CDP-Cho) and CDP-ethanolamine (CDP-Etn) for synthesizing of phosphatidylcholine (PtdCho) and phosphatidylethanolamine (PtdEtn). CDP-DAG is utilized for synthesizing of phosphatidylserine (PtdSer), phosphatidylglycerol (PtdGro), phosphatidylinositol (PtdIns) and Cardiolipin. b LP formation pathway in enterocyte of fish. PtdCho is synthesized on the membrane of endoplasmic reticulum (ER) through de-novo synthesis, turnover or lyso-PL pathway before used for pre-lipoprotein (Pre-LP) formation. Pre-LP is a nascent lipoprotein assembled by PtdCho, triacylglycerol (TAG), cholesterol (CH), apolipoprotein B (apob) and apolipoprotein AIV (apoa4). Pre-LP is then targeted to the Golgi apparatus via pre-lipoprotein transport vesicle (PLTV) generated by ER. The maturation of Pre-LP happens in Golgi, where apolipoprotein AI (apoa1) is added before secreting into circulatory system
Paper: Transcriptional development of phospholipid and lipoprotein metabolism in different intestinal regions of Atlantic salmon (Salmo salar) fry. Yang Jin, et al. BMC Genomics. 2018;19:253. PMC5902856, Fig. 4
Pathway figure: Comparison of phospholipid (PL) synthesis and lipoprotein (LP) formation pathways between 0.16, 2.5 and 10 g salmon
